Reaction: 244 UDP + 25 D-alanyl-D-galactosyl-poly(glycerol phosphate) = 244 UDP-alpha-D-galactose + 152 D-alanine + 25 (glycerol phosphate)(16)
Not balanced or not checked.
Compounds:
- UDP (MNXM1102128; chebi:58223), C9H11N2O12P2, charge -3, SMILES O=C1C=CN([C@@H]2O[C@H](COP(=O)([O-])OP(=O)([O-])[O-])[C@@H](O)[C@H]2O)C(=O)N1
- D-alanyl-D-galactosyl-poly(glycerol phosphate) (MNXM11269; seedM:cpd16240)
- UDP-alpha-D-galactose (MNXM1104754; chebi:66914), C15H22N2O17P2, charge -2, SMILES O=C1C=CN([C@@H]2O[C@H](COP(=O)([O-])OP(=O)([O-])O[C@H]3O[C@H](CO)[C@H](O)[C@H](O)[C@H]3O)[C@@H](O)[C@H]2O)C(=O)N1
- D-alanine (MNXM1105731; chebi:57416), C3H7NO2, charge 0, SMILES C[C@@H]([NH3+])C(=O)[O-]
- (glycerol phosphate)(16) (MNXM9485; seedM:cpd16239)

The same reaction in each source database:
- ModelSEED: 9.76 UDP-galactose + 6.08 D-Alanine + (glycerol phosphate)(16) = 9.76 UDP + D-alanyl-D-galactosyl-poly(glycerol phosphate)

Names: rll_511

Source identifiers: ModelSEED rxn11314
MetaNetX MNXR144752
